Regulon: HrcA regulon
Species: Burkholderia mallei ATCC 23344
Database: RegPrecise 3
Biological process: Heat shock response
Effector: Heat shock
Regulator family: HrcA
Regulator locus tag: BMA2331
Regulog: HrcA - Burkholderia
Regulator type: Transcription factor
Regulation mode: repressor
Size: 3 genes in 2 operons
Method: comparative genomics reconstruction; positions are relative to the first gene's start codon

Regulated operons:
- groS-groL. Site: TTAGCACTCGCTGCACGAGAGTGCTAA at -103 (score 7.9). Genes: groS (BMA2002): Heat shock protein 60 family co-chaperone GroES; groL (BMA2001): Heat shock protein 60 family chaperone GroEL.
- rpoH. Site: TTAGCACTCCAGTAGACGGAGTGCTAA at -88 (score 7.2). Genes: rpoH (BMA3138): Heat shock response RNA polymerase sigma factor RpoH (Sigma 32).
